Pathway figure: Model of hedgehog action in the fetal male reproductive system
Paper: Sex and hedgehog: roles of genes in the hedgehog signaling pathway in mammalian sexual differentiation. Heather L. Franco, et al. Chromosome Res. ;20(1):247-258. PMC3391966, F1
Candidate Homo sapiens genes, from OCR of the figure and alias matching: SHH, DHH, PTCH1, GLI1, SF1

Caption: Model of hedgehog action in the fetal male reproductive system. The fetal testis is composed of testis cords that encapsulate the developing germ cells and Sertoli cells, an extensive vascular network, and an interstitial compartment that contains the steroidogenic Leydig cells and peritubular myoid cells among other cell types. DHH produced by the Sertoli cells signals through PTCH1 and GLI1 in the Leydig and peritubular myoid cells to regulate their development and overall testis cord organization. Interestingly, despite the same hedgehog signaling components, these two cell types respond differently to the DHH ligand possibly due to the presence of SF1 in the Leydig cells. DHH signaling has also been shown to influence spermatogenesis; however, it is unclear if this occurs through a direct or indirect mechanism. Within the mesonephros, SHH is produced by the Wolffian duct epithelium and PTCH1 and GLI1 are expressed in the mesonephric mesenchyme. Together, these data indicate that the hedgehog signaling pathway mediates epithelial–mesenchymal communication during fetal male reproductive development
